MNXR161261: Phospholipid: diacylglycerol acyltransferase (16:1(9Z)/20:5(5Z,8Z,11Z,14Z,17Z)/20:5(5Z,8Z,11Z,14Z,17Z))

Reaction: 1,2-Diacyl-sn-glycerol(16:1(9Z)/20:5(5Z,8Z,11Z,14Z,17Z)) (MNXM1091529) + Phosphatidylcholine(16:0/20:5(5Z,8Z,11Z,14Z,17Z)) (MNXM1093729) = 1-16:0-2-lysophosphatidylcholine (MNXM1091649) + Triacylglycerol (16:1(9Z)/20:5(5Z,8Z,11Z,14Z,17Z)/20:5(5Z,8Z,11Z,14Z,17Z)) (MNXM1094210)
Not balanced or not checked.
Compounds:
- 1,2-Diacyl-sn-glycerol(16:1(9Z)/20:5(5Z,8Z,11Z,14Z,17Z)) (MNXM1091529; biggM:12dgr1619Z205n3)
- Phosphatidylcholine(16:0/20:5(5Z,8Z,11Z,14Z,17Z)) (MNXM1093729; biggM:pc160205n3)
- 1-16:0-2-lysophosphatidylcholine (MNXM1091649; biggM:1agpc160)
- Triacylglycerol (16:1(9Z)/20:5(5Z,8Z,11Z,14Z,17Z)/20:5(5Z,8Z,11Z,14Z,17Z)) (MNXM1094210; biggM:tag1619Z205n3205n3)

The same reaction in each source database:
- BiGG PLDAGAT_HDE_EPA_EPA_PC_2_c (Phospholipid: diacylglycerol acyltransferase (16:1(9Z)/20:5(5Z,8Z,11Z,14Z,17Z)/20:5(5Z,8Z,11Z,14Z,17Z))): 1-16:0-2-lysophosphatidylcholine + Triacylglycerol (16:1(9Z)/20:5(5Z,8Z,11Z,14Z,17Z)/20:5(5Z,8Z,11Z,14Z,17Z)) = 1,2-Diacyl-sn-glycerol(16:1(9Z)/20:5(5Z,8Z,11Z,14Z,17Z)) + Phosphatidylcholine(16:0/20:5(5Z,8Z,11Z,14Z,17Z))
